OptFlux repository model iMF721: Histidine metabolism
Organism: an organism that the file does not name
15 reactions and 13 genes.
The model file names no subsystems; reactions are grouped by the subsystem or pathway that their identifiers have in BiGG, VMH, KEGG or MetaCyc, so a group may be only a fragment of its pathway.

1. L-Histidinol-phosphate phosphohydrolase, EC 3.1.3.15
   H2O + L-histidinol-phosphate => Phosphate + H+ + L-Histidinol  (cytosol)
   Genes: PSHAb0491

2. L-Histidinol:NAD+ oxidoreductase, EC 1.1.1.23
   NAD + L-Histidinol <=> NADH + H+ + L-Histidinal  (cytosol)
   Genes: PSHAb0493

3. L-Histidinal:NAD+ oxidoreductase, EC 1.1.1.23
   H2O + NAD + L-Histidinal <=> NADH + 2 H+ + L-Histidine  (cytosol)
   Genes: PSHAb0493

4. L-Histidine ammonia-lyase, EC 4.3.1.3
   L-Histidine <=> NH3 + Urocanate  (cytosol)
   Genes: PSHAa2740

5. 4,5-Dihydro-4-oxo-5-imidazolepropanoate hydro-lyase, EC 4.2.1.49
   4-Imidazolone-5-propanoate <=> H2O + Urocanate  (cytosol)
   Genes: PSHAa2739

6. Imidazole acetaldehyde:NAD+ oxidoreductase, EC 1.2.1.3
   H2O + NAD + Imidazole acetaldehyde <=> NADH + 2 H+ + 4-Imidazoleacetate  (cytosol)
   Genes: PSHAb0219

7. Phosphoribosyl-ATP pyrophosphohydrolase, EC 3.6.1.31
   H2O + Phosphoribosyl-ATP => PPi + Phosphoribosyl-AMP  (cytosol)
   Genes: PSHAb0482

8. 1-(5-phospho-D-ribosyl)-AMP 1,6-hydrolase, EC 3.5.4.19
   H2O + Phosphoribosyl-AMP <=> phosphoribosylformiminoaicar-phosphate  (cytosol)
   Genes: PSHAb0482

9. N-(5'-Phospho-D-ribosylformimino)-5-amino-1-, EC 5.3.1.16
   phosphoribosylformiminoaicar-phosphate <=> phosphoribulosylformimino-AICAR-phosphate  (cytosol)
   Genes: PSHAb0489

10. Imidazole-glycerol-3-phosphate synthase, EC 2.4.2.-, 4.1.3.-, 4.3.2.10
   L-Glutamine + phosphoribulosylformimino-AICAR-phosphate => L-Glutamate + H+ + D-erythro-imidazol-glycerol-phosphate + AICAR  (cytosol)
   Genes: PSHAb0490 and PSHAb0483

11. N-Formimino-L-glutamate formiminohydrolase, EC 3.5.3.8
   H2O + N-Formimino-L-glutamate <=> L-Glutamate + Formamide  (cytosol)
   Genes: PSHAa2735

12. 5-Amino-2-oxopentanoate:2-oxoglutarate aminotransferase, EC 2.6.1.9
   2-Oxoglutarate + L-histidinol-phosphate <=> L-Glutamate + imidazole acetol-phosphate  (cytosol)
   Genes: PSHAb0492

13. D-erythro-1-(Imidazol-4-yl)glycerol 3-phosphate hydro-lyase, EC 4.2.1.19
   D-erythro-imidazol-glycerol-phosphate => H2O + imidazole acetol-phosphate  (cytosol)
   Genes: PSHAb0491

14. 4-imidazolone-5-propanoate amidohydrolase, EC 3.5.2.7
   H2O + 4-Imidazolone-5-propanoate => N-Formimino-L-glutamate  (cytosol)
   Genes: PSHAa2737

15. 1-(5-Phospho-D-ribosyl)-ATP:pyrophosphate phosphoribosyl-transferase, EC 2.4.2.17
   PPi + Phosphoribosyl-ATP <=> ATP + PRPP  (cytosol)
   Genes: PSHAb0494

Genes: PSHAb0491, PSHAb0219, PSHAb0493, PSHAb0482, PSHAb0489, PSHAa2735, PSHAa2737, PSHAa2739, PSHAb0492, PSHAa2740, PSHAb0494, PSHAb0490, PSHAb0483